Organism: Homo sapiens
Source: DisGeNet, disease

Members (19):
ABCA4, APOE, ARMS2, C1QTNF5, C2, C3, C9, CFB, CFH, CFI, ERCC6, NMNAT1, RPGR, SLC16A8, SQSTM1, TIMP3, TLR4, TNFRSF10A, VEGFA

Category: Age related macular degeneration